# ATP-citrate synthase (ACLY, UniProt P53396)

Organism: Homo sapiens
EC: 2.3.3.8
Copies in the complex: 4

## Function
ATP citrate-lyase is the primary enzyme responsible for the synthesis of cytosolic acetyl-CoA in many tissues. Has a central role in de novo lipid synthesis. In nervous tissue it may be involved in the biosynthesis of acetylcholine.

## Reactions catalysed
Coenzyme A + Citric acid + Adenosine triphosphate => Oxalacetic acid + Adenosine diphosphate + Acetyl-CoA
Citrate => Acetyl-CoA
Citrate => 2-Oxobutanedioate